Reaction: H+ + NADPH + O2 + 6,8a-Seco-6,8a-deoxy-5-oxoavermectin ''1a'' aglycone <-> H2O + NADP+ + 5-Oxoavermectin ''1a'' aglycone (SABIO-RK)